A drug

[Properties]
* Formula: C15H17N5O6S2
* Exact mass: 427.0620
* Mol weight: 427.46

[Efficacy]
* Antibacterial, Cell wall biosynthesis inhibitor

[Targets]
* penicillin binding protein

[Pathways of the targets]
* Peptidoglycan biosynthesis (ko00550)

[Class]
* Antibacterial
* DG01710  beta-Lactam antibiotic
* DG01714  Cephalosporin skeleton group
* DG01488  Cephem
* DG01776  Third-generation cephalosporin
* DG01804  Oxyimino beta-lactam

Name of this drug: Cefpodoxime (INN)
KEGG drug D07650
Also called: Epoxim (TN)

[Classification]
* Anatomical Therapeutic Chemical (ATC) classification > J ANTIINFECTIVES FOR SYSTEMIC USE > J01 ANTIBACTERIALS FOR SYSTEMIC USE > J01D OTHER BETA-LACTAM ANTIBACTERIALS > J01DD Third-generation cephalosporins > J01DD13 Cefpodoxime
* Drug groups > Antibacterial > DG01710  beta-Lactam antibiotic > DG01714  Cephalosporin skeleton group > DG01488  Cephem > DG00582  Cefpodoxime
* Drug groups > Antibacterial > DG01776  Third-generation cephalosporin > DG00582  Cefpodoxime
* Drug groups > Antibacterial > DG01804  Oxyimino beta-lactam > DG00582  Cefpodoxime
* Antimicrobials > Antibacterials > Cell wall biosynthesis inhibitor, beta-lactam > Third-generation cephalosporin
* Prodrugs [br08324.html]

[Comment]
* Same as: C08114
* ATC code: J01DD13
* Chemical structure group: DG00582
* Product (DG00582): D00920<JP/US>

[Cross-references]
* CAS: 80210-62-4
* PubChem: 51091954
* LigandBox: D07650
* NIKKAJI: J126.228I
